ropporin-1-like protein
KEGG ortholog K25457
Symbol: ROPN1L

Functional classification
* KEGG Orthology (KO) > Brite Hierarchies > Protein families: signaling and cellular processes > Cilium and associated proteins
* Cilium and associated proteins > Motile cilia and associated proteins > Radial spoke

Genes in model organisms
* Homo sapiens (human): ROPN1L
* Mus musculus (house mouse): Ropn1l
* Rattus norvegicus (rat): Ropn1l
* Danio rerio (zebrafish): ropn1l

References
* Carr DW et al. Identification of sperm-specific proteins that interact with A-kinase anchoring proteins in a manner similar to the type II regulatory subunit of PKA. J Biol Chem 276:17332-8 (2001) PMID:11278869
